OptFlux repository model iOD907: Butanoate metabolism and Citrate cycle (TCA cycle) and Glycolysis / Gluconeogenesis and Pyruvate metabolism
Organism: Kluyveromyces lactis NRRL Y-1140
2 reactions and 5 genes.

- C00022 Pyruvate + C00068_Thiamin diphosphate_C12H19N4O7P2S => C00011 CO2 + C05125_2-(alpha-Hydroxyethyl)thiamine diphosphate_C14H23N4O8P2S in the cytoplasmic. R00014 C3 (Pyruvate+Thiamindiphosphate=>2-(alpha-Hydroxyethyl)thiaminediphosphate+CO2) (EC 2.2.1.6, 4.1.1.1), encoded by ILV2_KLULA_KLLA0B12584g or ILV6_KLULA_KLLA0F12364g or PDC1_KLLA0E16303g.
- C00022 Pyruvate + C00068_Thiamin diphosphate_C12H19N4O7P2S => C00011 CO2 + C05125_2-(alpha-Hydroxyethyl)thiamine diphosphate_C14H23N4O8P2S in the mitochondrial. R00014 C4 (Pyruvate+Thiamindiphosphate=>2-(alpha-Hydroxyethyl)thiaminediphosphate+CO2) (EC 1.2.4.1), encoded by PDA1_KLLA0F12001g or PDB1_KLULA_KLLA0F09603g.

Genes: ILV2_KLULA_KLLA0B12584g, ILV6_KLULA_KLLA0F12364g, PDC1_KLLA0E16303g, PDA1_KLLA0F12001g, PDB1_KLULA_KLLA0F09603g